DPM1 deficiency in N-glycan precursor biosynthesis
KEGG network element N00668, Homo sapiens
Type: Variant

[Definition]
Glc-6P -- GPI >> MPI >> PMM1/2 >> GMPP >> DPM1*

[Steps]
1. Glc-6P (alpha-D-Glucose 6-phosphate) is processed by GPI, then MPI, then PMM1/2 (PMM1, PMM2), then GMPP (GMPPB, GMPPA).
2. The mutant DPM1* fails to act on the product of GMPP.

[Variants]
8813v1  DPM1 deficiency

[Metabolites]
alpha-D-Glucose 6-phosphate (C00668)

[Genes]
GPI; glucose-6-phosphate isomerase (GeneID 2821)
MPI; mannose phosphate isomerase (GeneID 4351)
PMM1; phosphomannomutase 1 (GeneID 5372)
PMM2; phosphomannomutase 2 (GeneID 5373)
GMPPB; GDP-mannose pyrophosphorylase B (GeneID 29925)
GMPPA; GDP-mannose pyrophosphorylase A (GeneID 29926)
DPM1; dolichyl-phosphate mannosyltransferase subunit 1, catalytic (GeneID 8813)

[Network maps]
N-Glycan precursor biosynthesis (nt06015)

[Pathways]
N-Glycan biosynthesis (hsa00510)
Amino sugar and nucleotide sugar metabolism (hsa00520)

[Diseases]
Congenital disorders of glycosylation type I (H00118)

[References]
Kim S et al. Dolichol phosphate mannose synthase (DPM1) mutations define congenital disorder of glycosylation Ie (CDG-Ie) J Clin Invest 105:191-8 (2000) doi:10.1172/JCI7302
